Relations of Homo sapiens APOL2 in Comparative Toxicogenomics Database, through Pathway Commons
Pathway Commons computed the links between genes from records about chemicals. Many just mean that two genes share a chemical or a treatment in the cited papers.

APOL2 has its state changed by AQP7 [PMID 11972053, 32406909]; AQP9 [PMID 11972053, 19341753, 32406909]; AS3MT [PMID 28537708, 32406909]; CTSL [PMID 23968587, 32406909]; GSTO1 [PMID 16930657, 32406909]; PNP [PMID 12928150, 19248796, 32406909]; SLCO1B1 [PMID 16479312, 32406909].
APOL2 is affected by (-)-epigallocatechin 3-gallate [PMID 22079256]; Bisphenol B [PMID 34186270]; Manganese [PMID 17175027]; N(alpha)-methyl-L-tryptophan [PMID 31054353]; Resveratrol [PMID 23557933]; aflatoxin B1 [PMID 30157460]; all-trans-retinoic acid [PMID 33167477]; aristolochic acid A [PMID 33212167]; arsenite(3-) [PMID 32406909]; bisphenol A [PMID 34186270]; cannabinoid [PMID 17205118]; cisplatin [PMID 27392435]; cobalt dichloride [PMID 19320972]; cocaine [PMID 17205118]; ethylparaben [PMID 37690743]; ivermectin [PMID 32959892]; leflunomide [PMID 28988120]; manganese(II) chloride [PMID 17175027]; nickel atom [PMID 24768652, 25583101]; nickel dichloride [PMID 21455298]; paracetamol [PMID 21420995]; perfluorooctanoic acid [PMID 26879310]; phencyclidine [PMID 17205118]; potassium chromate [PMID 22079256]; trichostatin A [PMID 28542535].
APOL2 is affected by urethane [PMID 28818685].
APOL2 is in a complex with G3BP1.